Haemodynamic flow regulates the functions of SMCs
Biomechanical regulation of vascular smooth muscle cell functions: from in vitro to in vivo understanding. Juhui Qiu, et al. J R Soc Interface. 2014 Jan 6;11(90):20130852. PMC3836323, Figure 1

Haemodynamic flow regulates the functions of SMCs. The balance between the function of SMCs governs vascular physiology/pathology and atherosclerotic progression under different shear stress stimulation. To be specific, LSS attenuates the bioavailability of NO by decreasing eNOS mRNA and protein expression, ultimately impairs the NO-dependent apoptosis signalling pathway, and destroys the balance of apoptosis and proliferation. In addition, LSS induces PDGF and TGF mRNA and protein expression, leading to SMC proliferation. Furthermore, atherogenic shear stress also causes ECM degradation by increasing enzymatic degradation, such as MMP2 and MMP9. Increased MMP-2 secretion in SMC in response to shear stress may promote SMC migration. PDGF signalling also directs SMC migration and invasion. SMC, possibly through direct or indirect contact with the blood flow, may affect ECM volume and composition in the neointima. HSS, high shear stress; LSS, low shear stress; NO, nitric oxide; ERK1/2, extracellular signal-regulated kinase1/2; AKT, protein kinase B; PDGFR, platelet-derived growth factor receptor; TGF, transforming growth factor; MMP, matrix metalloproteinase.

Candidate Homo sapiens genes, from OCR of the figure and alias matching: MMP14, MMP19, MMP2, MMP21, MMP17, AKT1, MMP13, MMP12, MMP16, LSS, MMP1, PDGFRB, PDGFRA, MMP15, MMP11, MMP24, MMP10, MMP27, MMP23B, MMP9, MMP20, MMP28, MAPK1, AKT3, MMP3, AKT2, MAPK3, MMP25, MMP8, MMP7
